Type: protein
Organism: Homo sapiens

Curated causal relations that act on it:
SPART (Spartin) up-regulates the activity of [this protein] by binding.
  Evidence (PMID 19580544; Homo sapiens): Cytosolic endogenous spartin is mono-ubiquitinated and we demonstrate that it interacts via a PPXY motif with the ubiquitin E3 ligases AIP4 [atrophin-interacting protein 4; ITCH (itchy E3 ubiquitin protein ligase homologue] [corrected] and AIP5 ([this protein]). Surprisingly, the PPXY motif, AIP4 and AIP5 are not required for spartin's ubiquitination, and so we propose that spartin acts as an adaptor for these proteins.

TGIF1 (Homeobox protein TGIF1) up-regulates [this protein] by binding.
  Evidence (PMID 15359284; Homo sapiens): We demonstrate that tiul1 degrades not only the activated type i receptor in association with smad7 but also smad2 in association with tgif.the steady-state levels of tgif are not affected by tiul1, but the interaction of tiul1 with tgif allows this ubiquitin ligase to target smad2 for degradation.

WWP2 (NEDD4-like E3 ubiquitin-protein ligase WWP2) up-regulates the activity of [this protein] by binding.
  Evidence (PMID 25071155; Homo sapiens, HEK-293 cell): [this protein] in complex with WWP2 specifically regulates ΔNp73. In our study, we identified WWP2, an E3 ligase, as a novel p73-associated protein that ubiquitinates and degrades p73. In contrast, WWP2 heterodimerizes with another E3 ligase, [this protein], which specifically ubiquitinates and degrades ΔNp73.

Ub:E2 (complex: E2 conjugating enzyme, Ubiquitin) up-regulates the activity of [this protein] by ubiquitination.
  Evidence (PMID 34199813; Homo sapiens): The ubiquitination process is mediated sequentially by three classes of enzymes consisting of a Ub-activating enzyme E1, a Ub-conjugating enzyme E2, and a Ub ligase E3. Ub is first activated by E1 in an adenosine 5′-triphosphate (ATP)-dependent manner t

Regulated entity: WWP1
Identifier: Q9H0M0
Protein name: NEDD4-like E3 ubiquitin-protein ligase WWP1